Organism: Aspergillus ruber CBS 135680
Core enzymes: HR-PKS, PT (DMATS)

Genes, in cluster order
- fogA (EURHEDRAFT_499888; XP_040639024.1; 2403 aa, -): polyketide synthase FogA
- fogB (EURHEDRAFT_377419; XP_040639025.1; 273 aa, +): short-chain dehydrogenase/reductase FogB
- fogC (EURHEDRAFT_377419; XP_040639025.1; 203 aa, +): cupin domain-containing protein FogC
- fogD (EURHEDRAFT_455854; XP_040639026.1; 286 aa, -): short-chain dehydrogenase/reductase FogD
- fogE (EURHEDRAFT_455792; XP_040639027.1; 538 aa, +): cytochrome P450 monooxygenase FogE
- fogF (EURHEDRAFT_412154; XP_040639028.1; 497 aa, -): FAD-linked oxidoreductase FogF
- fogG (EURHEDRAFT_515220; XP_040639029.1; 348 aa, +): short-chain dehydrogenase/reductase FogG
- fogH (EURHEDRAFT_530727; XP_040639030.1; 434 aa, +): DMATS-type prenyltransferase FogH
- fogI (EURHEDRAFT_402538; XP_040639031.1; 415 aa, -): transcription factor FogI

References: PMID 32134669, doi:10.1021/acs.orglett.0c00440

The cluster makes flavoglaucin (FunBGCs FBGC00191).